GCH1: pathway-derived functional interactions
Reactome functional interaction network. Organism: Homo sapiens.

- GCH1 is functionally linked, without direction, to [same complex, same reaction, shared input] GCHFR.